potassium ferricyanide
Homo sapiens, Comparative Toxicogenomics Database, MeSH C028033

Interactions in context:
- potassium ferricyanide affects the reaction [methysticin results in decreased activity of CYP2C9 protein] (PMID 35583123)
- potassium ferricyanide inhibits the reaction [Diltiazem inhibits the reaction [CYP3A4 protein results in increased hydroxylation of Midazolam]] (PMID 22652334)
- potassium ferricyanide inhibits the reaction [Diltiazem inhibits the reaction [CYP3A4 protein results in increased hydroxylation of Testosterone]] (PMID 22652334)
- potassium ferricyanide inhibits the reaction [Diltiazem results in decreased activity of CYP3A4 protein] (PMID 22652334)
- potassium ferricyanide promotes the reaction [Diltiazem inhibits the reaction [CYP3A4 protein results in increased hydroxylation of Midazolam]] (PMID 22652334)
- potassium ferricyanide promotes the reaction [Diltiazem inhibits the reaction [CYP3A4 protein results in increased hydroxylation of Testosterone]] (PMID 22652334)
- potassium ferricyanide inhibits the reaction [1,1-diethyl-2-hydroxy-2-nitrosohydrazine results in increased activity of [GUCY1A1 protein binds to GUCY1B1 protein]] (PMID 22171090)

Effects on cell and tissue processes:
- potassium ferricyanide results in increased cell population proliferation, in Lymphoid Progenitor Cells (PMID 8193603)
- potassium ferricyanide promotes the reaction [Cannabidiol metabolite inhibits the reaction [TOP2A protein results in increased DNA topological change]], in Eukaryotic Cells (PMID 29272108)
- [potassium ferricyanide results in increased oxidation of NAD] which results in increased glycolytic process, in Lymphoid Progenitor Cells (PMID 8193603)
- potassium ferricyanide results in increased heme oxidation (PMID 22171090)
